Organism: Homo sapiens

Receptors in cell-cell communication lists:
- BMP2 (Bone morphogenetic protein 2): listed by HPMR (via LIANA); most lists have ligand and receptor the other way round
- ENG (Endoglin): listed by Cellinker (via LIANA)
- GDF5 (Growth/differentiation factor 5): listed by HPMR (via LIANA); most lists have ligand and receptor the other way round

Ligand: BMPR1B
Protein name: Bone morphogenetic protein receptor type-1B